Pathway figure: Metabolite Profiling and Transcriptome Analysis Unveil the Mechanisms of Red-Heart Chinese Fir [Cunninghamia lanceolata (Lamb.) Hook] Heartwood Coloration
Paper: Metabolite Profiling and Transcriptome Analysis Unveil the Mechanisms of Red-Heart Chinese Fir [Cunninghamia lanceolata (Lamb.) Hook] Heartwood Coloration. Sen Cao, et al. Front Plant Sci. 2022;13:854716. PMC9022624, F4

Caption: Biosynthetic pathway of flavonoids. This pathway is constructed based on the Kyoto Encyclopedia of Genes and Genomes (KEGG) pathway and literary references. WH, white-heart Chinese fir; RH, red-heart Chinese fir; DK, dihydrokaempferol; Ka, kaempferol; Glu, glucoside; Rham, rhamnose; Rob, robinoside; PAL, phenylalanine ammonia-lyase; C4H, cinnamate 4-hydroxylase; 4CL, 4-coumarate CoA ligase; CHS, chalcone synthase; CHI, chalcone isomerase; F3H, flavanone 3-hydroxylase; FLS, Flavonol synthase; F3′H, flavanone 3′-hydroxylase; F3′5′H, flavanone 3′-5′-hydroxylase. Each colored cell represents the normalized intensity of each compound ion according to the color scale (three biological replicates × two cultivars, n = 6). Column plots are shown for changes of flavonoids and their glycosylations in white-heart and red-heart Chinese fir. The empty column represents the WH-TZ vs. RH-TZ; the wave column represents the WH-OHW vs. RH-OHW; and the reticulate column represents the WH-ISW vs. RH-ISW.
